Cephamycin C (cpd03974) in ModelSEED biochemistry

formula C16H21N4O9S, charge -1, mass 445.0; SMILES CO[C@@]1(NC(=O)CCC[C@@H]([NH3+])C(=O)[O-])C(=O)N2C(C(=O)[O-])=C(COC(N)=O)CS[C@@H]21; InChIKey LXWBXEWUSAABOA-VXSYNFHWSA-M

KEGG C06566; MetaCyc CPD-9123

Formed in:
- S-Adenosyl-L-methionine + 7a-Hydroxy-o-carbamoyl-deacetylcephalosporin C <=> S-Adenosyl-homocysteine + H+ + Cephamycin C (rxn03615)
- H2O [inside] + ATP [inside] + Cephamycin C [inside] => ADP [inside] + Phosphate [inside] + H+ [inside] + Cephamycin C [outside] (rxn18857, EC 3.6.3.44)